Reaction: PMF (MNXM01) [side 1] + Phe-Leu-His (MNXM744836) [side 1] = PMF (MNXM01) [side 2] + Phe-Leu-His (MNXM744836) [side 2]
Mass and charge balanced. Transport between compartments.
Compounds:
- PMF (MNXM01; mnx:PMF), H, charge 1, SMILES [H+]
- Phe-Leu-His (MNXM744836; chebi:161647), C21H29N5O4, charge 0, SMILES CC(C)C[C@H](NC(=O)[C@@H](N)CC1=CC=CC=C1)C(=O)N[C@@H](CC1=CN=CN1)C(=O)O

The same reaction in each source database:
- BiGG: H+ [cytosol] + Phenylalanyl-Leucyl-Histidine [cytosol] = H+ [extracellular] + Phenylalanyl-Leucyl-Histidine [extracellular]
- VMH: h [extracellular] + Phenylalanyl-Leucyl-Histidine [extracellular] => h [cytosol] + Phenylalanyl-Leucyl-Histidine [cytosol]

Names: Transport of PheLeuHis, Extracellular

Source identifiers: BiGG PHELEUHISt, VMH PHELEUHISt
MetaNetX MNXR160649
